Pathway: 7,8-dihydroneopterin triphosphate biosynthesis
Organism: Enterococcus faecalis (strain ATCC 700802 / V583)

Class: Cofactor biosynthesis

Sub-pathway: 7,8-dihydroneopterin triphosphate from GTP
Step 1 of 1: GTP cyclohydrolase 1, gene folE (EF_3267), UniProt Q82Z12, EC 3.5.4.16
  GTP + H2O = 7,8-dihydroneopterin 3'-triphosphate + formate + H(+) [RHEA:17473]
  Evidence for the pathway: by sequence model
